Relationship between common targets of wogonoside and AS therapy and the top 15 enriched targets of the KEGG signaling pathway
Mechanisms of wogonoside in the treatment of atherosclerosis based on network pharmacology, molecular docking, and experimental validation. Zhaohui Gong, et al. BMC Complement Med Ther. 2025;25(NA). PMC11770944, F3

A Relationship between common targets of wogonoside and AS therapy and the top 15 enriched targets of the KEGG signaling pathway. The light green Ellipse is the target. B NF-kappa B signaling pathway

Possible Homo sapiens genes, matched automatically to the figure's text: LAT, RAC1, RELA, PTGS2, TNF, ESR2, ESR1, PDE4D, 100187907, LTA, ATM
